Transcription factor: NOTCH2 (notch receptor 2)
Species: Homo sapiens
Database: OmniPath curated transcription factor targets

Targets, with the resources that list them (1):
- TMEM37 (transmembrane protein 37): KEGG
